4 reactions in ModelSEED biochemistry, ordered through shared intermediates.

1. CoA => 3-Hydroxybutanoyl-CoA
  RXN1-42.c, rxn26488; EC 2.3.1.-
2. NADP + 3-Hydroxybutanoyl-CoA <=> NADPH + H+ + Acetoacetyl-CoA
  (S)-3-Hydroxybutanoyl-CoA:NADP+ oxidoreductase, rxn03861; EC 1.1.1.157, 1.1.1.36; dG'0 3.3 +/- 0.5 kcal/mol (eQuilibrator)
3. 2 Acetyl-CoA <=> CoA + Acetoacetyl-CoA
  Acetyl-CoA:acetyl-CoA C-acetyltransferase, rxn00178; EC 2.3.1.9; dG'0 5.7 +/- 0.6 kcal/mol (openTECR)
4. CoA => 2 Acetyl-CoA
  unnamed reaction, rxn43338

These steps belong to the MetaCyc pathway polyhydroxybutanoate biosynthesis.
Classes: Storage Compound Biosynthesis